Various types of N-glycan biosynthesis in Ogataea polymorpha
Subsystem of hanpo-GEM, a genome-scale metabolic model of Ogataea polymorpha. It holds 2 reactions and 12 genes.

- beta-D-mannosyldiacetylchitobiosyldiphosphodolichol + GDP-alpha-D-mannose => alpha-D-mannosyl-beta-D-mannosyldiacetylchitobiosyldiphosphodolichol + GDP + H+ in the Golgi. alpha 1,2-mannosyltransferase (EC 2.4.1.-), encoded by Hanpo2_15752 or Hanpo2_15798 or Hanpo2_15812 or Hanpo2_16892 or Hanpo2_47824 or Hanpo2_75699 or Hanpo2_75700 or Hanpo2_81878 or Hanpo2_82626 or Hanpo2_96191 or Hanpo2_97171. PMID 14752117, 21623372, 8631921, 9020857. KEGG R05002.
- GDP-alpha-D-mannose + N,N'-diacetylchitobiosyldiphosphodolichol => beta-D-mannosyldiacetylchitobiosyldiphosphodolichol + GDP in the cytoplasm. beta-1,4 mannosyltransferase (EC 2.4.1.142), encoded by Hanpo2_75794. PMID 6368538. KEGG R04502.

Genes: Hanpo2_15752, Hanpo2_15798, Hanpo2_15812, Hanpo2_16892, Hanpo2_47824, Hanpo2_75699, Hanpo2_75700, Hanpo2_81878, Hanpo2_82626, Hanpo2_96191, Hanpo2_97171, Hanpo2_75794